Organism: Homo sapiens

Regulation collected from pathway and interaction resources:
1. ARAF (Serine/threonine-protein kinase A-Raf) acts on [this gene product] [HINT, HPRD, Lit-BM-17, PhosphoPoint, SPIKE; PMID 10848612, 12620389, 16189514]
2. Binding partners, no direction known: TIMM17A [HPRD, SPIKE; PMID 10393182, 16189514]

Intercellular roles and location: intracellular

Target: TIMM44
Identifier: O43615
Protein name: Mitochondrial import inner membrane translocase subunit TIM44